Proansamycin X (cpd08956) in ModelSEED biochemistry

formula C35H47NO10, charge 0, mass 640.0; SMILES C/C1=C/C=C/[C@H](C)[C@H](O)[C@@H](C)[C@@H](O)[C@@H](C)[C@H](O)[C@H](C)[C@@H](O)[C@@H](C)/C=C(\C)C(=O)C2=C(O)C(C)C(O)C3=C2C(=O)C=C(NC1=O)C3=O; InChIKey MHOUUNHTVCQAIF-HRFOQIDISA-N

KEGG C12176; MetaCyc CPD-10241

Formed in:
- Rifamycin-Undecaketide-Acps <=> Proansamycin X + Polyketide-ACP-Proteins (rxn25698)
Consumed in:
- Proansamycin X => 3 H+ + Protorifamycin I (rxn04449)
- Proansamycin X => 3 H+ + 34a-Deoxy-rifamycin W (rxn04451)
- Proansamycin X => 3 H+ + 34alpha-deoxy-rifamycin W (rxn25699)
- Proansamycin X + Acceptor <=> 34alpha-deoxy-rifamycin W + Donor-H2 (rxn45102)
- NADP + Proansamycin X => NADPH + 2 H+ + 34alpha-deoxy-rifamycin W (rxn59741)